B3GALT6 (Homo sapiens): relations recorded in KEGG
Pathway Commons derived these pairs by rule from the database's reactions. Any PMIDs belong to those reactions, and may not test the pair.

B3GALT6 catalyses a step that follows the step catalysed by PLOD3.
B3GALT6 catalyses a step that precedes the step catalysed by AK3; B3GLCT; ENTPD3; ENTPD5; EXTL3; GBGT1; GCNT3; GCNT4; GXYLT1; LFNG; MGAT5B; OGT; PLOD3; PNPT1; POGLUT1; POMGNT1.